Reactions recorded in ECMDB (Escherichia coli K-12 MG1655)

Adenosine triphosphate + L-Serine + tRNA(Sec) => Adenosine monophosphate + Pyrophosphate + L-seryl-tRNA(Sec) (PMID 22102590)
Adenosine triphosphate + L-Threonine + tRNA(Thr) => Adenosine monophosphate + Pyrophosphate + L-threonyl-tRNA(Thr) (PMID 22102590)
Adenosine triphosphate + L-Valine + tRNA(Val) => Adenosine monophosphate + Pyrophosphate + L-valyl-tRNA(Val) (PMID 22102590)
Adenosine triphosphate + L-Tryptophan + tRNA(Trp) => Adenosine monophosphate + Pyrophosphate + L-tryptophyl-tRNA(Trp) (PMID 22102590)
Adenosine triphosphate + L-Tyrosine + tRNA(Tyr) => Adenosine monophosphate + Pyrophosphate + L-tyrosyl-tRNA(Tyr) (PMID 22102590)
Sedoheptulose 7-phosphate + D-Glyceraldehyde 3-phosphate => D-Erythrose 4-phosphate + Fructose 6-phosphate (PMID 22102590)
S-adenosyl-L-methionine + trans-Aconitic acid => S-Adenosylhomocysteine + (E)-3-(Methoxycarbonyl)pent-2-enedioate (PMID 22102590)
Adenosine triphosphate + Water + Taurine => ADP + Inorganic phosphate + Taurine (PMID 22102590)
Taurine + Oxoglutaric acid + Oxygen => Sulfite + Aminoacetaldehyde + Succinic acid + Carbon dioxide (PMID 22102590)
Propionyl-CoA + Formic acid => CoA + 2-Ketobutyric acid (PMID 22102590)
L-Threonine + NAD => L-2-Amino-3-oxobutanoic acid + NADH (PMID 22102590)
Guanine(34) in tRNA + Queuine => queuosine(34) in tRNA + Guanine (PMID 22102590)
Guanine(34) in tRNA + 7-Aminomethyl-7-carbaguanine => 7-aminomethyl-7-carbaguanine(34) in tRNA + Guanine (PMID 22102590)
Acetyl-CoA + a beta-D-galactoside => CoA + a 6-acetyl-beta-D-galactoside (PMID 22102590)
5-Aminoimidazole ribonucleotide + S-adenosyl-L-methionine => 4-Amino-2-methyl-5-phosphomethylpyrimidine + 5'-Deoxyadenosine + L-Methionine + Formic acid + CO (PMID 22102590)
Adenosine triphosphate + 4-Amino-5-hydroxymethyl-2-methylpyrimidine => ADP + 4-Amino-2-methyl-5-phosphomethylpyrimidine (PMID 22102590)
2-Methyl-4-amino-5-hydroxymethylpyrimidine diphosphate + 4-Methyl-5-(2-phosphoethyl)-thiazole => Pyrophosphate + Thiamine monophosphate (PMID 22102590)
Adenosine triphosphate + [ThiS] => Pyrophosphate + adenylyl-[ThiS] (PMID 22102590)
1-Deoxy-D-xylulose 5-phosphate + 2-iminoacetate + thiocarboxy-adenylate-[sulfur-carrier protein ThiS] => 2-((2R,5Z)-2-Carboxy-4-methylthiazol-5(2H)-ylidene)ethyl phosphate + [sulfur-carrier protein ThiS] + 2 Water (PMID 22102590)
L-Tyrosine + S-adenosyl-L-methionine + reduced acceptor => 2-iminoacetate + p-Cresol + 5'-Deoxyadenosine + L-Methionine + acceptor + 2 Hydrogen ion (PMID 22102590)
L-Cysteine + 'activated' tRNA => L-Serine + tRNA containing a thionucleotide (PMID 22102590)
[IscS]-SSH + [ThiS]-COAMP => [IscS]-SH + [ThiS]-COSH + Adenosine monophosphate (PMID 22102590)
Adenosine triphosphate + Thiamine => ADP + Thiamine monophosphate (PMID 22102590)
Adenosine triphosphate + 5-(2-Hydroxyethyl)-4-methylthiazole => ADP + 4-methyl-5-(2-phosphono-oxyethyl)thiazole (PMID 22102590)
O-Phosphohomoserine + Water => L-Threonine + Inorganic phosphate (PMID 22102590)
3-Mercaptopyruvic acid + Hydrogen cyanide => Pyruvic acid + Thiocyanate (PMID 22102590)
(tRNA(Ile2))-cytidine(34) + L-Lysine + Adenosine triphosphate => (tRNA(Ile2))-lysidine(34) + Adenosine monophosphate + Pyrophosphate + Water (PMID 22102590)
Sedoheptulose 7-phosphate + D-Glyceraldehyde 3-phosphate => D-Ribose-5-phosphate + Xylulose 5-phosphate (PMID 22102590)
(Elongator tRNA(Met))-cytidine(34) + Adenosine triphosphate + Acetyl-CoA => (elongator tRNA(Met))-N(4)-acetylcytidine(34) + ADP + Inorganic phosphate + CoA (PMID 22102590)
L-Tryptophan + Water => Indole + Pyruvic acid + Ammonia (PMID 22102590)
Trimethylamine + 2 (ferricytochrome c)-subunit + Water => Trimethylamine N-Oxide + 2 (ferrocytochrome c)-subunit + 2 Hydrogen ion (PMID 22102590)
D-Glyceraldehyde 3-phosphate => Dihydroxyacetone phosphate (PMID 22102590)
Trehalose + Water => b-D-Glucose + alpha-D-Glucose (PMID 22102590)
S-adenosyl-L-methionine + uridine(54) in tRNA => S-Adenosylhomocysteine + 5-methyluridine(54) in tRNA (PMID 22102590)
S-adenosyl-L-methionine + guanine(46) in tRNA => S-Adenosylhomocysteine + N(7)-methylguanine(46) in tRNA (PMID 22102590)
S-adenosyl-L-methionine + guanine(37) in tRNA => S-Adenosylhomocysteine + N(1)-methylguanine(37) in tRNA (PMID 22102590)
S-adenosyl-L-methionine + guanosine(18) in tRNA => S-Adenosylhomocysteine + 2'-O-methylguanosine(18) in tRNA (PMID 22102590)
S-adenosyl-L-methionine + cytidine(32) in tRNA => S-Adenosylhomocysteine + 2'-O-methylcytidine(32) in tRNA (PMID 22102590)
S-adenosyl-L-methionine + uridine(32) in tRNA => S-Adenosylhomocysteine + 2'-O-methyluridine(32) in tRNA (PMID 22102590)
S-adenosyl-L-methionine + cytidine(34) in tRNA => S-Adenosylhomocysteine + 2'-O-methylcytidine(34) in tRNA (PMID 22102590)
S-adenosyl-L-methionine + 5-carboxymethylaminomethyluridine(34) in tRNA(Leu) => S-Adenosylhomocysteine + 5-carboxymethylaminomethyl-2'-O-methyluridine(34) in tRNA(Leu) (PMID 22102590)
S-adenosyl-L-methionine + adenine(37) in tRNA(1)(Val) => S-Adenosylhomocysteine + N(6)-methyladenine(37) in tRNA(1)(Val) (PMID 22102590)
L-Serine + Indoleglycerol phosphate => L-Tryptophan + glyceraldehyde 3-phosphate + Water (PMID 22102590)
alpha-Ketoglutarate + L-Phenylalanine <=> L-Glutamate + Phenylpyruvic acid (R00694; PMID 21988831)
N-(5-phospho-D-ribosyl)-anthranilate => 1-(2-Carboxyphenylamino)-1'-deoxy-D-ribulose 5'-phosphate (PMID 22102590)
1-(2-Carboxyphenylamino)-1'-deoxy-D-ribulose 5'-phosphate => 1-C-(3-indolyl)-glycerol 3-phosphate + Carbon dioxide + Water (PMID 22102590)
Chorismate + L-Glutamine => 2-Aminobenzoic acid + Pyruvic acid + L-Glutamate (PMID 22102590)
N-(5-Phospho-D-ribosyl)anthranilate + Pyrophosphate => 2-Aminobenzoic acid + Phosphoribosyl pyrophosphate (PMID 22102590)
Thioredoxin + NADP => thioredoxin disulfide + NADPH (PMID 22102590)
alpha-Ketoglutarate + L-Tyrosine <=> 4-Hydroxyphenylpyruvic acid + L-Glutamate (R00734; PMID 21988831)
Thymidine + Inorganic phosphate => Thymine + 2-deoxy-alpha-D-ribose 1-phosphate (PMID 22102590)
Prephenate + NAD => 4-hydroxyphenylpyruvate + Carbon dioxide + NADH (PMID 22102590)
An aromatic amino acid + Oxoglutaric acid => an aromatic oxo acid + L-Glutamate (PMID 22102590)
4-Hydroxybenzoic acid + Octaprenyl diphosphate => 3-Octaprenyl-4-hydroxybenzoate (PMID 22102590)
A demethylmenaquinone + S-adenosyl-L-methionine => Menaquinol 6 + S-Adenosylhomocysteine (PMID 22102590)
two linked disacharide pentapeptide murein units (uncrosslinked, middle of chain) => D-Alanine + two disacharide linked murein units, pentapeptide crosslinked tetrapeptide (A2pm->D-ala) (middle of chain) (PMID 21988831)
S-adenosyl-L-methionine + 2-methoxy-6-all-trans-polyprenyl-1,4-benzoquinol => S-Adenosylhomocysteine + 6-methoxy-3-methyl-2-all-trans-polyprenyl-1,4-benzoquinol (PMID 22102590)
S-adenosyl-L-methionine + 3-demethylubiquinone-n => S-Adenosylhomocysteine + ubiquinone-n (PMID 22102590)
S-adenosyl-L-methionine + 3-(all-trans-polyprenyl)benzene-1,2-diol => S-Adenosylhomocysteine + 2-methoxy-6-(all-trans-polyprenyl)phenol (PMID 22102590)
UDP-Glucose + 2 NAD + Water => UDP-Glucuronic acid + 2 NADH (PMID 22102590)